DSTYK (Homo sapiens): relations recorded in Comparative Toxicogenomics Database
Pathway Commons computed the links between genes from records about chemicals. Many just mean that two genes share a chemical or a treatment in the cited papers.

DSTYK has its expression controlled by NOG [PMID 27188386].
DSTYK has its state changed by AQP7 [PMID 11972053, 32406909]; AQP9 [PMID 11972053, 19341753, 32406909]; AS3MT [PMID 28537708, 32406909]; CTSL [PMID 23968587, 32406909]; GSTO1 [PMID 16930657, 32406909]; PNP [PMID 12928150, 19248796, 32406909]; SLCO1B1 [PMID 16479312, 32406909].
DSTYK is affected by FR900359 [PMID 37730182]; aristolochic acid A [PMID 33212167]; arsenite(3-) [PMID 32406909]; benzene [PMID 19162166]; benzo[a]pyrene [PMID 27901495]; benzo[e]pyrene [PMID 30157460]; bisphenol A [PMID 25181051, 29275510, 30816183, 32528016, 36232920]; cadmium atom [PMID 35301059]; dorsomorphin [PMID 27188386]; leflunomide [PMID 28988120]; mercury dibromide [PMID 26272509, 27188386]; methapyrilene [PMID 30157460]; methyl methanesulfonate [PMID 23649840]; methylmercury chloride [PMID 28001369]; phenylmercury acetate [PMID 26272509, 27188386]; uranium atom [PMID 15672453]; urethane [PMID 28818685]; valproic acid [PMID 23179753, 24383497, 24935251, 25979313, 26272509, 27188386 and 1 more].
DSTYK is in a complex with G3BP1.